A KEGG ortholog group

Pathways:
- Neuroactive ligand-receptor interaction (map04080)
- Relaxin signaling pathway (map04926)

Functional classification:
- KEGG Orthology (KO) > Brite Hierarchies > Protein families: signaling and cellular processes > Cytokines and neuropeptides
- Cytokines and neuropeptides > Neuropeptides > GPCR binding

This ortholog is insulin-like 5.
KEGG ortholog K22001
Symbol: INSL5

Genes in model organisms:
- Homo sapiens (human): INSL5
- Mus musculus (house mouse): Insl5
- Rattus norvegicus (rat): Insl5
- Danio rerio (zebrafish): insl5a

References:
- Conklin D et al. Identification of INSL5, a new member of the insulin superfamily. Genomics 60:50-6 (1999) doi:10.1006/geno.1999.5899
